CDC16 (Homo sapiens): relations recorded in PhosphoSitePlus

CDC16 has its phosphorylation controlled by CDK1 [PMID 14657031, 16565220, 16964243, 18220336, 18420821, 18452278 and 25 more]; PLK1 [PMID 14657031, 21712546, 22067460].
CDC16 has its state changed by CDK1 [PMID 11859075, 14657031, 16565220, 16964243, 18220336, 18420821 and 26 more]; PLK1 [PMID 11859075, 14657031, 21712546, 22067460].